Automatic matches of the figure's words to Homo sapiens gene names (unchecked): CTD, SKP1, TPR, CUL1

Caption: (a) Interaction of the pathogenicity factors p25 from beet necrotic yellow vein virus (BNYVV) and replicase (Rep) from tobacco mosaic virus (TMV) with the Aux/IAA proteins BvIAA28 from sugar beet (Beta vulgaris) and AtIAA26/27 from Arabidopsis thaliana. This interaction inhibits the nuclear localization of Aux/IAAs and suppresses their regulatory properties, leading to the release of the auxin response factors (ARFs), which can then take up their roles as transcription factors again. (b) Interaction of rice dwarf virus (RDV) with the auxin signalling pathway of rice (Oryza sativa). OsIAA10 is stabilized by the viral protein P2 in a dose‐dependent manner. An interaction of the SCFTIR1/AFBs complex with domain II of OsIAA10 is prevented by P2 even under high auxin concentrations. OsARF12 and 16 are still suppressed by OsIAA10 and genes involved in early synthesis of indole acetic acid (IAA) as well as auxin‐responsive genes are down‐regulated during infection. (c) Interaction of the rice‐infecting viruses southern rice black streaked dwarf virus (SRBSDV, SP8), rice black streaked dwarf virus (RBSDV, P8), rice stripe virus (RSV, P2), and rice stripe mosaic virus (RSMV, M protein) with ARFs. SP8 from SRBSDV and P8 from RBSDV were found to specifically interact with the C‐terminal dimerization domain (CTD) of OsARF17, preventing its dimerization. The RSV protein P2 was found to interact with the DNA‐binding domain (DBD) of OsARF17, which impedes the interaction with AuxREs, and the M protein from RSMV interacts with the MR‐CTD of OsARF17. All these interactions lead to suppression of transcriptional activity of OsARF17
Paper: Manipulation of auxin signalling by plant viruses. Maximilian Müllender, et al. Mol Plant Pathol. 2021 Nov;22(11):1449-1458. PMC8518663, F2
Pathway figure: Manipulation of auxin signalling by plant viruses
